pipoxolan
Homo sapiens, Comparative Toxicogenomics Database, MeSH C000121

Interactions in context:
- pipoxolan results in decreased expression of and results in decreased activity of MMP2 protein (PMID 25899827)
- pipoxolan results in decreased expression of and results in decreased activity of MMP9 protein (PMID 25899827)

Effects on cell and tissue processes:
- pipoxolan results in decreased cell migration, in Lung, Cell Line, Tumor (PMID 25899827)
- pipoxolan results in decreased cell population proliferation, in Lung, Cell Line, Tumor (PMID 25899827)
